Caption: The biotin biosynthetic pathway as elucidated in eubacteria. There are several different pathways for the synthesis of pimeloyl-CoA. The gene names are followed by the symbol • indicating the presence of the gene in C. merolae (Cm), the symbol ○ indicating the presence of a gene in C. reinhardtii (Cr), the symbol ▪ indicating that the given gene is present in the genome of T. pseudonana (Tp), or the symbol □ indicating that the gene is in the genome of P. falciparum (Pf). Genes with sequence similarity to bioF and bioA can also be found in the genome sequence of D. discoideum, while only bioF can be found in E. histolytica (see text for details).
Paper: Algae Need Their Vitamins . Martin T. Croft, et al. Eukaryot Cell. 2006 Aug;5(8):1175-1183. PMC1539151, F2
Pathway figure: The biotin biosynthetic pathway as elucidated in eubacteria
